PIGU (phosphatidylinositol glycan anchor biosynthesis, class U)
Signalling relations curated in SPIKE. Organism: Homo sapiens.

- Member of: GPI transamidase (complex)